MGAT1 (mannosyl (alpha-1,3-)-glycoprotein beta-1,2-N-acetylglucosaminyltransferase)
Signalling relations curated in SPIKE. Organism: Homo sapiens.

Interacts with: SMAD9 (IP) [PMID 15231748, 16189514]